Ufmylation of RPL26 following translation termination promotes 60S ribosomal subunit recycling (Human).
Organism: Homo sapiens
Type: Gene Ontology causal activity model
Gene products: ABCE1, CDK5RAP3, DDRGK1, RPL26, UFL1, UFSP2

Steps, upstream to downstream:
1. ribonucleoside triphosphate phosphatase activity, enabled by ABCE1 [direct assay: PMID 20122402]
   occurs in: cytosolic ribosome [PMID 20122402]
   part of: ribosome disassembly (part of translational termination) [PMID 20122402]
   directly positively regulates (+) step 2 (cytosolic large ribosomal subunit structural constituent of ribosome) [direct assay: PMID 20122402]

2. structural constituent of ribosome, enabled by cytosolic large ribosomal subunit [direct assay: PMID 36517592]
   occurs in: endoplasmic reticulum membrane [PMID 38383785]
   part of: ribosome disassembly [PMID 38383789]
   directly positively regulates (+) step 3 (CDK5RAP3 ubiquitin-like ligase-substrate adaptor activity) [direct assay: PMID 36517592]

3. ubiquitin-like ligase-substrate adaptor activity, enabled by CDK5RAP3 [direct assay: PMID 38383785, PMID 38383789]
   input: RPL26 [PMID 38383789]
   occurs in: endoplasmic reticulum membrane [PMID 38383785, PMID 38383789]
   part of: protein ufmylation (part of ribosome disassembly) [PMID 38383785, PMID 38383789]
   provides input for step 4 (UFL1 UFM1 ligase activity) [direct assay: PMID 38383785, PMID 38383789]

4. UFM1 ligase activity, enabled by UFL1 [direct assay: PMID 38383785, PMID 38383789]
   input: RPL26 [PMID 38383785, PMID 38383789]
   occurs in: endoplasmic reticulum membrane [PMID 38383785, PMID 38383789]
   part of: protein ufmylation (part of ribosome disassembly) [PMID 38383785, PMID 38383789]
   provides input for step 5 (DDRGK1 UFM1-modified protein reader activity) [direct assay: PMID 38383785, PMID 38383789]

5. UFM1-modified protein reader activity, enabled by DDRGK1 [direct assay: PMID 38383785, PMID 38383789]
   input: RPL26 [PMID 38383785, PMID 38383789]
   occurs in: endoplasmic reticulum membrane [PMID 38383785, PMID 38383789]
   part of: ribosome disassembly [PMID 38383785, PMID 38383789]
   directly positively regulates (+) step 6 (cytosolic large ribosomal subunit structural constituent of ribosome) [direct assay: PMID 38383785, PMID 38383789]

6. structural constituent of ribosome, enabled by cytosolic large ribosomal subunit [direct assay: PMID 36517592]
   occurs in: cytosol [PMID 38383785, PMID 38383789]
   part of: ribosome disassembly [PMID 36517592]
   directly positively regulates (+) step 7 (UFSP2 deUFMylase activity) [direct assay: PMID 36517592]

7. deUFMylase activity, enabled by UFSP2 [direct assay: PMID 38383785]
   input: RPL26 [PMID 38383785]
   part of: ribosome disassembly [PMID 38383785]